Organism: Homo sapiens
Source: PhosphoSitePlus disease-associated sites

Proteins with increased modification (5):
- BCR (BCR activator of RhoGEF and GTPase): Y177-p increased; PMID 12124177
- MYC (MYC proto-oncogene, bHLH transcription factor): S62-p increased; PMID 16855632
- NBN (nibrin): S343-p increased; PMID 17431132
- STAT5A (signal transducer and activator of transcription 5A): S780-p increased (phosphorylation of this site was not detected in bone marrow samples obtained from healthy donors); PMID 20508164
- YBX3 (Y-box binding protein 3): S134-p increased; PMID 21368869

Proteins with decreased modification (2):
- MAPK8 (mitogen-activated protein kinase 8): T183-p decreased; PMID 26147002
- SFN (stratifin): S186-p decreased; PMID 26147002

Proteins with other changes (1):
- RB1 (RB transcriptional corepressor 1): Y805-p  (phosphorylation of this site has a positive role in survival of Bcr/Abl-positive CML cells); PMID 16158058

Disease: chronic myelogenous leukemia
